N-(9Z,12Z,15Z)-octadecatrienoyl-(2S)-hydroxyglycine (cpd38268) in ModelSEED biochemistry

formula C20H32NO4, charge -1; SMILES CC/C=C\C/C=C\C/C=C\CCCCCCCC(=O)N[C@@H](O)C(=O)[O-]; InChIKey VULBXMJTZIZSRA-MULKPHPQSA-M

Synonyms: (2S)-hydroxy[(9Z,12Z,15Z)-octadeca-9,12,15-trienoylamino]acetate

ChEBI 142697

Formed in:
- O2 + 2 L-Ascorbate + N-(9Z,12Z,15Z)-octadecatrienoylglycine => H2O + 2 H+ + 2 Ascorbate radical + N-(9Z,12Z,15Z)-octadecatrienoyl-(2S)-hydroxyglycine (rxn54493)
Consumed in:
- N-(9Z,12Z,15Z)-octadecatrienoyl-(2S)-hydroxyglycine <=> Glyoxalate + (9Z,12Z,15Z)-octadecatrienamide (rxn54516)